Cyclin-dependent kinase-like 2 (gene CDKL2, UniProt Q92772, HMDBP11562, locus 4q21.1); also called Protein kinase p56 KKIAMRE, Serine/threonine-protein kinase KKIAMRE

Organism: Homo sapiens
Type: enzyme
EC: 2.7.11.22
Location: Nucleus; Cytoplasm
General function: Involved in protein kinase activity
Specific function: ATP + a protein = ADP + a phosphoprotein
Domains: Pkinase (PF00069)

Associated metabolites:
Adenosine triphosphate; ADP

Gene Ontology:
Function: protein serine/threonine kinase activity; protein kinase activity; atp binding; adenyl ribonucleotide binding; purine nucleoside binding; binding; catalytic activity; transferase activity; adenyl nucleotide binding; nucleoside binding; kinase activity; transferase activity, transferring phosphorus-containing groups
Process: protein amino acid phosphorylation; metabolic process; phosphate metabolic process; phosphorus metabolic process; cellular metabolic process; phosphorylation

References:
PMID 14702039, PMID 15489334, PMID 17344846, PMID 9000130